MNXR186777: reaction in the MetaNetX namespace

Reaction: a [glycerolipid]-densipolate (MNXM147944) + CoA (MNXM727276) = densipoloyl-CoA (MNXM148210) + RH (MNXM730255)
Not balanced or not checked.
Compounds:
- a [glycerolipid]-densipolate (MNXM147944; metacycM:CPD-17397), C18H31O2*, charge 0, SMILES [*]C(=O)CCCCCCC/C=C\C[C@H](O)CC/C=C\CC
- CoA (MNXM727276; chebi:57287), C21H32N7O16P3S, charge -4, SMILES CC(C)(COP(=O)([O-])OP(=O)([O-])OC[C@H]1O[C@@H](N2C=NC3=C2N=CN=C3N)[C@H](O)[C@@H]1OP(=O)([O-])[O-])[C@@H](O)C(=O)NCCC(=O)NCCS
- densipoloyl-CoA (MNXM148210; metacycM:CPD-15365), C39H62N7O18P3S, charge -4, SMILES CC/C=C\CC[C@@H](O)C/C=C\CCCCCCCC(=O)SCCNC(=O)CCNC(=O)[C@H](O)C(C)(C)COP(=O)([O-])OP(=O)([O-])OC[C@H]1O[C@@H](N2C=NC3=C2N=CN=C3N)[C@H](O)[C@@H]1OP(=O)([O-])[O-]
- RH (MNXM730255; seedM:cpd11855), *, charge 0, SMILES [*]

The same reaction in each source database:
- ModelSEED rxn46267: RH + densipoloyl-CoA = CoA + CPD-17397
